Reaction: dihydroceramide,ferrocytochrome b5:oxygen oxidoreductase (C4-hydroxylating)
KEGG reaction R06526

## Equation
Dihydroceramide + 2 Ferrocytochrome b5 + Oxygen + 2 H+ <=> Phytoceramide + 2 Ferricytochrome b5 + H2O

## Compounds
* H2O (C00001, H2O)
* Oxygen (C00007, O2)
* H+ (C00080, H)
* Ferricytochrome b5 (C00996)
* Ferrocytochrome b5 (C00999)
* Dihydroceramide (C12126, C19H38NO3R)
* Phytoceramide (C12145, C19H38NO4R)

## Substrate-product pairs
* Dihydroceramide / Phytoceramide (RC00773)

## Pathways
* Sphingolipid metabolism (map00600)
* Metabolic pathways (map01100)

## Enzymes
* sphingolipid C4-monooxygenase (EC 1.14.18.5)

## Orthologs
* sphinganine C4-monooxygenase (SUR2, K04713): budding yeast SUR2; Arabidopsis SBH2, SBH1

## Cross-references
* RHEA: 46367
